MNXR196674: reaction in the MetaNetX namespace

Reaction: (2S,3S)-hydroxyarginine (MNXM10807) = (S)-1-pyrroline-5-carboxylate (MNXM1105060) + H(+) (MNXM1) + guanidine (MNXM2828) + H2O (WATER)
Mass and charge balanced.
Compounds:
- (2S,3S)-hydroxyarginine (MNXM10807; chebi:73938), C6H15N4O3, charge 1, SMILES NC(=[NH2+])NCC[C@H](O)[C@H]([NH3+])C(=O)[O-]
- (S)-1-pyrroline-5-carboxylate (MNXM1105060; chebi:17388), C5H6NO2, charge -1, SMILES O=C([O-])[C@@H]1CCC=N1
- H(+) (MNXM1; mnx:PROTON), H, charge 1, SMILES [H+]
- guanidine (MNXM2828; chebi:30087), CH6N3, charge 1, SMILES [H]N([H])C(N([H])[H])=[N+]([H])[H]
- H2O (WATER; mnx:WATER), H2O, charge 0, SMILES [H]O[H]

The same reaction in each source database:
- ModelSEED rxn44267: beta-Hydroxyarginine = H2O + H+ + 1-Pyrroline-5-carboxylate + Guanidine
